FixJ regulon
Caulobacter sp. K31, RegPrecise 3

Biological process: Oxidative stress response
Effector: Oxygen
Regulator family: LuxR
Regulator locus tag: Caul_0630, Caul_2344, Caul_2968
Regulog: FixJ - Caulobacterales
Regulator type: Transcription factor
Regulation mode: activator
Size: 1 genes in 1 operons
Method: comparative genomics reconstruction; positions are relative to the first gene's start codon

Regulated operons:
- fixK. Site: TTAGGCGTCGGTCCCGAC at -76 (score 4.6). Genes: fixK (Caul_0629): Nitrogen fixation and oxygen response transcriptional regulator FixK, Crp family.
